Data on one enzyme class from the literature (BRENDA)
Reaction: dihydrourocanate + acceptor = Urocanate + reduced acceptor
Reaction and mechanism in Shewanella oneidensis: dihydrourocanate + acceptor = urocanate + reduced acceptor (reaction mechanism, overview. Apo-ADP enzyme represents an inactive state, while the binding of FAD induces movement of the clamp domain that enables binding of the substrate urocanate to form an active complex with a solvent-accessible channel for water-mediated proton delivery to Arg411, and subsequent protonation of the substrate. Once urocanate is reduced to imidazole propionate, Arg411 turns away accompanied by conformational changes, resulting in closure of the solvent-accessible channel by the hydrophobic lid and release of imidazole propionate, allowing for a new substrate molecule to enter the active site. Binding is entropically driven for both urocanate and imidazole propionate) [Venskutonyte 2021]
Natural substrates and products in Shewanella oneidensis: urocanate + reduced methyl viologen + H+ -> dihydrourocanate + methyl viologen [Bogachev 2012]; urocanate + FADH2 -> dihydrourocanate + FAD [Venskutonyte 2021]
Substrates and products in Shewanella oneidensis: the enzyme is unable to reduce cinnamate and shows no activity with acrylic, cinnamic, crotonic, fumaric and orotic acids [Bogachev 2012]; urocanate + FADH2 -> dihydrourocanate + FAD (3-(1H-imidazol-4-yl)prop-2-enoate or imidazole propionate (ImP)) [Venskutonyte 2021]; urocanate + reduced methyl viologen -> dihydrourocanate + methyl viologen [Venskutonyte 2021]
Cofactors in Shewanella oneidensis: FAD [Bogachev 2012]; FMN [Bogachev 2012]; FAD (binding structure) [Venskutonyte 2021]; FADH2 (binding structure) [Venskutonyte 2021]; methyl viologen (artificial) [Venskutonyte 2021]
KM in Shewanella oneidensis: 0.01 mM for Urocanate (Km less than 0.01 mM, at pH 7.0 and 25°C) [Bogachev 2012]; ligand binding thermodynamcis, overview [Venskutonyte 2021]; 0.22 mM for Urocanate (recombinant two-domain construct UrdA, pH 7.0, 22°C) [Venskutonyte 2021]; 0.43 mM for Urocanate (recombinant wild-type UrdA, pH 7.0, 22°C) [Venskutonyte 2021]
kcat in Shewanella oneidensis: 360 s-1 for Urocanate (at pH 7.0 and 25°C) [Bogachev 2012]; 1.43 s-1 for Urocanate (recombinant two-domain construct UrdA, pH 7.0, 22°C) [Venskutonyte 2021]; 5.62 s-1 for Urocanate (recombinant wild-type UrdA, pH 7.0, 22°C) [Venskutonyte 2021]
kcat/KM in Shewanella oneidensis: 6.5 mM-1 s-1 for Urocanate (recombinant two-domain construct UrdA, pH 7.0, 22°C) [Venskutonyte 2021]; 13.07 mM-1 s-1 for Urocanate (recombinant wild-type UrdA, pH 7.0, 22°C) [Venskutonyte 2021]
Function in Shewanella oneidensis: metabolism (enzyme UrdA provides an alternative pathway to metabolize the amino acid histidine by unidirectional reduction of urocanate to imidazole propionate) [Venskutonyte 2021]; ligand-binding domains of UrdA, structure-function analysis, and mechanism of action of UrdA, overview. Both full-length UrdA and two-domain construct UrdA' show specific activity toward urocanate but not to fumarate, suggesting that the functional integrity and substrate specificity are conserved in the two-domain construct. Specific residues, in combination with larger conformational changes, regulate substrate access, and product release. Residue Tyr373 contributes to substrate specificity; residues R560 D388 and R411 are important for catalysis. A large conformational change is observed upon ligand binding [Venskutonyte 2021]
Localisation in Shewanella oneidensis: membrane [Bogachev 2012]
Variants in Shewanella oneidensis: D388A (site-directed mutagenesis of wild-type enzyme, inactive mutant) [Venskutonyte 2021]; R411A (site-directed mutagenesis of wild-type enzyme, inactive mutant) [Venskutonyte 2021]; R560A (site-directed mutagenesis of wild-type enzyme, inactive mutant) [Venskutonyte 2021]; Y373H (site-directed mutagenesis of two-domain enzyme mutant enzyme, the mutant shows low fumarate reductase activity) [Venskutonyte 2021]
Subunits in Shewanella oneidensis: x * 60000, His-tagged enzyme, SDS-PAGE [Bogachev 2012]; x * 60200, His-tagged enzyme, calculated from amino acid sequence [Bogachev 2012]; enzyme UrdA is organized as a three-domain protein, with an N-terminal domain harboring a covalently bound FMN, an FAD-bound domain, and a mobile capping domain, the latter two forming a substrate-binding site, structural organization and active site interactions, structure-function analysis, overview [Venskutonyte 2021]
Molecular weight in Shewanella oneidensis: 60000 Da (x * 60000, His-tagged enzyme, SDS-PAGE) [Bogachev 2012]; 60200 Da (x * 60200, His-tagged enzyme, calculated from amino acid sequence) [Bogachev 2012]
pH optimum in Shewanella oneidensis: 7 (assay at) [Venskutonyte 2021]
Temperature optimum in Shewanella oneidensis: 22 °C (assay at room temperature) [Venskutonyte 2021]
Crystal structure in Shewanella oneidensis: two-domain construct of UrdA (UrdA') at four specific states: an ADP-bound structure without substrate, and three FAD-bound structures in complex with either the substrate urocanate or the product ImP, or without any ligand bound. For the urocanate and FAD-bound structure crystals: mixing of 30 mg/ml protein in 3.4 mM FAD and 3.0 mM urocanic acid with a reservoir solution consisting of 27% PEG 8000, 0.3 M (NH4)2SO4, 0.1 M HEPES, pH 7.0. Crystals in complex with imidazole propionate by mixing of 26 mg/ml protein in 20 mM HEPES, pH 7.0, 150 mM NaCl, 3.2 mM FAD, and 7 mM imidazole propionate with a reservoir solution containing 20% PEG 8000, 0.2 M NH4Cl, and 0.1 M HEPES, pH 7.0. Crystals for apo-FAD-bound structure by mixing of 0.001 ml of 30 mg/ml protein in 20 mM HEPES, pH 7.0, 150 mM NaCl, and 3.2 mM FAD with 0.001 ml of reservoir solution containing 0.1 M Tris, pH 8.5, 2 M (NH4)2SO4, and 200 nl of 30% xylitol from the additive screen, X-ray diffraction structure determination and analysis at 1.1-2.56 A resolution [Venskutonyte 2021]
Cloning in Shewanella oneidensis: expressed in Escherichia coli [Bogachev 2012]; gene urdA, recombinant expression of His-tagged wild-type and mutant enzymes in Escherichia coli [Venskutonyte 2021]
Purification in Shewanella oneidensis: Ni-NTA column chromatography, and gel filtration [Bogachev 2012]; recombinant His-tagged wild-type and mutant enzymes from Escherichia coli by nickel affinity chromatography and gel filtration [Venskutonyte 2021]
Natural substrates and products in Shewanella oneidensis MR-1 / ATCC 700550: urocanate + reduced methyl viologen + H+ -> dihydrourocanate + methyl viologen [Bogachev 2012]
Substrates and products in Shewanella oneidensis MR-1 / ATCC 700550: the enzyme is unable to reduce cinnamate and shows no activity with acrylic, cinnamic, crotonic, fumaric and orotic acids [Bogachev 2012]

Enzyme: EC 1.3.99.33: urocanate reductase.
Class: Oxidoreductases > Acting on the CH-CH group of donors > With unknown physiological acceptors
Synonyms: SO_4620, urdA
Protein in Shewanella oneidensis: urdA (Q8CVD0) [Bogachev 2012, Venskutonyte 2021]
Names used in Shewanella oneidensis: urdA [Bogachev 2012, Venskutonyte 2021]; SO_4620 [Venskutonyte 2021]
Protein in Shewanella oneidensis MR-1 / ATCC 700550: urdA (Q8CVD0) [Bogachev 2012]

References:
[Bogachev 2012] Bogachev, A.V.; Bertsova, Y.V.; Bloch, D.A.; Verkhovsky, M.I. Urocanate reductase: identification of a novel anaerobic respiratory pathway in Shewanella oneidensis MR-1 (2012), Mol. Microbiol., 86, 1452-1463.
[Venskutonyte 2021] Venskutonyte, R.; Koh, A.; Stenstroem, O.; Khan, M.T.; Lundqvist, A.; Akke, M.; Baeckhed, F.; Lindkvist-Petersson, K. Structural characterization of the microbial enzyme urocanate reductase mediating imidazole propionate production (2021), Nat. Commun., 12, 1347 .